MNXR154376: Betaine lipid synthase (20:5(5Z,8Z,11Z,14Z,17Z)/20:5(5Z,8Z,11Z,14Z,17Z))

Reaction: 1,2-Diacyl-sn-glycerol(20:5(5Z,8Z,11Z,14Z,17Z)/20:5(5Z,8Z,11Z,14Z,17Z)) (MNXM1091561) + 4 S-adenosyl-L-methionine (MNXM1363767) = Diacylglyceryl-N,N,N-trimethyl-beta-alanine (20:5(5Z,8Z,11Z,14Z,17Z)/20:5(5Z,8Z,11Z,14Z,17Z)) (MNXM1092857) + S-methyl-5'-thioadenosine (MNXM1101977) + 3 S-adenosyl-L-homocysteine (MNXM1102167)
Not balanced or not checked.
Compounds:
- 1,2-Diacyl-sn-glycerol(20:5(5Z,8Z,11Z,14Z,17Z)/20:5(5Z,8Z,11Z,14Z,17Z)) (MNXM1091561; biggM:12dgr205n3)
- S-adenosyl-L-methionine (MNXM1363767; chebi:59789), C15H23N6O5S, charge 1, SMILES C[S+](CC[C@H]([NH3+])C(=O)[O-])C[C@H]1O[C@@H](N2C=NC3=C2N=CN=C3N)[C@H](O)[C@@H]1O
- Diacylglyceryl-N,N,N-trimethyl-beta-alanine (20:5(5Z,8Z,11Z,14Z,17Z)/20:5(5Z,8Z,11Z,14Z,17Z)) (MNXM1092857; biggM:dgta205n3)
- S-methyl-5'-thioadenosine (MNXM1101977; chebi:17509), C11H15N5O3S, charge 0, SMILES CSC[C@H]1O[C@@H](N2C=NC3=C2N=CN=C3N)[C@H](O)[C@@H]1O
- S-adenosyl-L-homocysteine (MNXM1102167; chebi:57856), C14H20N6O5S, charge 0, SMILES NC1=NC=NC2=C1N=CN2[C@@H]1O[C@H](CSCC[C@H]([NH3+])C(=O)[O-])[C@@H](O)[C@H]1O

The same reaction in each source database:
- BiGG ACPT_EPA_EPA_c (Betaine lipid synthase (20:5(5Z,8Z,11Z,14Z,17Z)/20:5(5Z,8Z,11Z,14Z,17Z))): 5-Methylthioadenosine + 3 S-Adenosyl-L-homocysteine + 4 H+ + Diacylglyceryl-N,N,N-trimethyl-beta-alanine (20:5(5Z,8Z,11Z,14Z,17Z)/20:5(5Z,8Z,11Z,14Z,17Z)) = 4 S-Adenosyl-L-methionine + 1,2-Diacyl-sn-glycerol(20:5(5Z,8Z,11Z,14Z,17Z)/20:5(5Z,8Z,11Z,14Z,17Z))
